SCML4 (Homo sapiens): relations recorded in Comparative Toxicogenomics Database

SCML4 is affected by N-methyl-4-phenylpyridinium [PMID 24810058]; aflatoxin B1 [PMID 27153756, 30157460]; all-trans-retinoic acid [PMID 23724009]; benzo[a]pyrene [PMID 22316170, 27901495]; benzo[e]pyrene [PMID 30157460]; cyclosporin A [PMID 27989131]; cylindrospermopsin [PMID 24921660]; entinostat [PMID 27188386]; lead(0) [PMID 19921347]; methapyrilene [PMID 30157460]; nickel atom [PMID 24768652]; paracetamol [PMID 26690555]; rotenone [PMID 29955902]; vorinostat [PMID 27188386].